Organism: Felis catus (Cat) (Felis silvestris catus)

Member: Cytochrome P450 1A1, gene CYP1A1, UniProt Q5KQT7, EC 1.14.14.1, 4.2.1.152
  an alcohol + oxidized [NADPH--hemoprotein reductase] + H2O + H(+) => an organic molecule + reduced [NADPH--hemoprotein reductase] + O2 [RHEA:17149]
  estrone + reduced [NADPH--hemoprotein reductase] + O2 => 2-hydroxyestrone + oxidized [NADPH--hemoprotein reductase] + H2O + H(+) [RHEA:47208]
  estrone + reduced [NADPH--hemoprotein reductase] + O2 => 4-hydroxyestrone + oxidized [NADPH--hemoprotein reductase] + H2O + H(+) [RHEA:47292]
  estrone + reduced [NADPH--hemoprotein reductase] + O2 => 6alpha-hydroxyestrone + oxidized [NADPH--hemoprotein reductase] + H2O + H(+) [RHEA:47308]
  estrone + reduced [NADPH--hemoprotein reductase] + O2 => 15alpha-hydroxyestrone + oxidized [NADPH--hemoprotein reductase] + H2O + H(+) [RHEA:47312]
  estrone + reduced [NADPH--hemoprotein reductase] + O2 => 16alpha-hydroxyestrone + oxidized [NADPH--hemoprotein reductase] + H2O + H(+) [RHEA:47204]
  17beta-estradiol + reduced [NADPH--hemoprotein reductase] + O2 => 2-hydroxy-17beta-estradiol + oxidized [NADPH--hemoprotein reductase] + H2O + H(+) [RHEA:47212]
  17beta-estradiol + reduced [NADPH--hemoprotein reductase] + O2 => 4-hydroxy-17beta-estradiol + oxidized [NADPH--hemoprotein reductase] + H2O + H(+) [RHEA:47280]
  17beta-estradiol + reduced [NADPH--hemoprotein reductase] + O2 => 6alpha-hydroxy-17beta-estradiol + oxidized [NADPH--hemoprotein reductase] + H2O + H(+) [RHEA:47284]
  17beta-estradiol + reduced [NADPH--hemoprotein reductase] + O2 => 7alpha-hydroxy-17beta-estradiol + oxidized [NADPH--hemoprotein reductase] + H2O + H(+) [RHEA:47288]
  17beta-estradiol + reduced [NADPH--hemoprotein reductase] + O2 => 15alpha-hydroxy-17beta-estradiol + oxidized [NADPH--hemoprotein reductase] + H2O + H(+) [RHEA:47276]
  (5Z,8Z,11Z)-eicosatrienoate + reduced [NADPH--hemoprotein reductase] + O2 => 19-hydroxy-(5Z,8Z,11Z)-eicosatrienoate + oxidized [NADPH--hemoprotein reductase] + H2O + H(+) [RHEA:50076]
  (5Z,8Z,11Z,14Z)-eicosatetraenoate + reduced [NADPH--hemoprotein reductase] + O2 => 16-hydroxy-(5Z,8Z,11Z,14Z)-eicosatetraenoate + oxidized [NADPH--hemoprotein reductase] + H2O + H(+) [RHEA:49972]
  (5Z,8Z,11Z,14Z)-eicosatetraenoate + reduced [NADPH--hemoprotein reductase] + O2 => 17-hydroxy-(5Z,8Z,11Z,14Z)-eicosatetraenoate + oxidized [NADPH--hemoprotein reductase] + H2O + H(+) [RHEA:49968]
  (5Z,8Z,11Z,14Z)-eicosatetraenoate + reduced [NADPH--hemoprotein reductase] + O2 => 18-hydroxy-(5Z,8Z,11Z,14Z)-eicosatetraenoate + oxidized [NADPH--hemoprotein reductase] + H2O + H(+) [RHEA:39811]
  (5Z,8Z,11Z,14Z)-eicosatetraenoate + reduced [NADPH--hemoprotein reductase] + O2 => 19-hydroxy-(5Z,8Z,11Z,14Z)-eicosatetraenoate + oxidized [NADPH--hemoprotein reductase] + H2O + H(+) [RHEA:39759]
  (5Z,8Z,11Z,14Z,17Z)-eicosapentaenoate + reduced [NADPH--hemoprotein reductase] + O2 => 19-hydroxy-(5Z,8Z,11Z,14Z,17Z)-eicosapentaenoate + oxidized [NADPH--hemoprotein reductase] + H2O + H(+) [RHEA:39787]
  (5Z,8Z,11Z,14Z)-eicosatetraenoate + reduced [NADPH--hemoprotein reductase] + O2 => (8R,9S)-epoxy-(5Z,11Z,14Z)-eicosatrienoate + oxidized [NADPH--hemoprotein reductase] + H2O + H(+) [RHEA:49884]
  (5Z,8Z,11Z,14Z)-eicosatetraenoate + reduced [NADPH--hemoprotein reductase] + O2 => (11R,12S)-epoxy-(5Z,8Z,14Z)-eicosatrienoate + oxidized [NADPH--hemoprotein reductase] + H2O + H(+) [RHEA:49880]
  (5Z,8Z,11Z,14Z)-eicosatetraenoate + reduced [NADPH--hemoprotein reductase] + O2 => (14S,15R)-epoxy-(5Z,8Z,11Z)-eicosatrienoate + oxidized [NADPH--hemoprotein reductase] + H2O + H(+) [RHEA:49856]
  (5Z,8Z,11Z,14Z)-eicosatetraenoate + reduced [NADPH--hemoprotein reductase] + O2 => (14R,15S)-epoxy-(5Z,8Z,11Z)-eicosatrienoate + oxidized [NADPH--hemoprotein reductase] + H2O + H(+) [RHEA:49860]
  (5Z,8Z,11Z,14Z,17Z)-eicosapentaenoate + reduced [NADPH--hemoprotein reductase] + O2 => (17R,18S)-epoxy-(5Z,8Z,11Z,14Z)-eicosatetraenoate + oxidized [NADPH--hemoprotein reductase] + H2O + H(+) [RHEA:39779]
  (4Z,7Z,10Z,13Z,16Z,19Z)-docosahexaenoate + reduced [NADPH--hemoprotein reductase] + O2 => (19S,20R)-epoxy-(4Z,7Z,10Z,13Z,16Z)-docosapentaenoate + oxidized [NADPH--hemoprotein reductase] + H2O + H(+) [RHEA:52124]
  (4Z,7Z,10Z,13Z,16Z,19Z)-docosahexaenoate + reduced [NADPH--hemoprotein reductase] + O2 => (19R,20S)-epoxy-(4Z,7Z,10Z,13Z,16Z)-docosapentaenoate + oxidized [NADPH--hemoprotein reductase] + H2O + H(+) [RHEA:52120]
  all-trans-retinol + reduced [NADPH--hemoprotein reductase] + O2 => all-trans-retinal + oxidized [NADPH--hemoprotein reductase] + 2 H2O + H(+) [RHEA:42092]
  all-trans-retinal + reduced [NADPH--hemoprotein reductase] + O2 => all-trans-retinoate + oxidized [NADPH--hemoprotein reductase] + H2O + 2 H(+) [RHEA:42088]
  (13S)-hydroperoxy-(9Z,11E)-octadecadienoate => 13-oxo-(9Z,11E)-octadecadienoate + H2O [RHEA:48716]
  (12S)-hydroperoxy-(5Z,8Z,10E,14Z)-eicosatetraenoate => 12-oxo-(5Z,8Z,10E,14Z)-eicosatetraenoate + H2O [RHEA:37947]
  (15S)-hydroperoxy-(5Z,8Z,11Z,13E)-eicosatetraenoate => 15-oxo-(5Z,8Z,11Z,13E)-eicosatetraenoate + H2O [RHEA:48636]
  (5S)-hydroperoxy-(6E,8Z,11Z,14Z)-eicosatetraenoate => 5-oxo-(6E,8Z,11Z,14Z)-eicosatetraenoate + H2O [RHEA:48632]
  Cofactors: heme
  Location: Endoplasmic reticulum membrane; Peripheral membrane protein. Mitochondrion inner membrane; Peripheral membrane protein. Microsome membrane; Peripheral membrane protein. Cytoplasm
  Evidence for the pathway: by similarity
Member: Cytochrome P450 1A2, gene CYP1A2, UniProt Q5KQT6, EC 1.14.14.1, 4.2.1.152
  an organic molecule + reduced [NADPH--hemoprotein reductase] + O2 => an alcohol + oxidized [NADPH--hemoprotein reductase] + H2O + H(+) [RHEA:17149]
  17beta-estradiol + reduced [NADPH--hemoprotein reductase] + O2 => 2-hydroxy-17beta-estradiol + oxidized [NADPH--hemoprotein reductase] + H2O + H(+) [RHEA:47212]
  17beta-estradiol + reduced [NADPH--hemoprotein reductase] + O2 => 4-hydroxy-17beta-estradiol + oxidized [NADPH--hemoprotein reductase] + H2O + H(+) [RHEA:47280]
  estrone + reduced [NADPH--hemoprotein reductase] + O2 => 2-hydroxyestrone + oxidized [NADPH--hemoprotein reductase] + H2O + H(+) [RHEA:47208]
  estrone + reduced [NADPH--hemoprotein reductase] + O2 => 4-hydroxyestrone + oxidized [NADPH--hemoprotein reductase] + H2O + H(+) [RHEA:47292]
  cholesterol + reduced [NADPH--hemoprotein reductase] + O2 => 25-hydroxycholesterol + oxidized [NADPH--hemoprotein reductase] + H2O + H(+) [RHEA:50256]
  all-trans-retinol + reduced [NADPH--hemoprotein reductase] + O2 => all-trans-retinal + oxidized [NADPH--hemoprotein reductase] + 2 H2O + H(+) [RHEA:42092]
  all-trans-retinal + reduced [NADPH--hemoprotein reductase] + O2 => all-trans-retinoate + oxidized [NADPH--hemoprotein reductase] + H2O + 2 H(+) [RHEA:42088]
  (5Z,8Z,11Z,14Z)-eicosatetraenoate + reduced [NADPH--hemoprotein reductase] + O2 => (14R,15S)-epoxy-(5Z,8Z,11Z)-eicosatrienoate + oxidized [NADPH--hemoprotein reductase] + H2O + H(+) [RHEA:49860]
  (5Z,8Z,11Z,14Z)-eicosatetraenoate + reduced [NADPH--hemoprotein reductase] + O2 => (14S,15R)-epoxy-(5Z,8Z,11Z)-eicosatrienoate + oxidized [NADPH--hemoprotein reductase] + H2O + H(+) [RHEA:49856]
  (5Z,8Z,11Z,14Z,17Z)-eicosapentaenoate + reduced [NADPH--hemoprotein reductase] + O2 => (17R,18S)-epoxy-(5Z,8Z,11Z,14Z)-eicosatetraenoate + oxidized [NADPH--hemoprotein reductase] + H2O + H(+) [RHEA:39779]
  (4Z,7Z,10Z,13Z,16Z,19Z)-docosahexaenoate + reduced [NADPH--hemoprotein reductase] + O2 => (19R,20S)-epoxy-(4Z,7Z,10Z,13Z,16Z)-docosapentaenoate + oxidized [NADPH--hemoprotein reductase] + H2O + H(+) [RHEA:52120]
  (5S)-hydroperoxy-(6E,8Z,11Z,14Z)-eicosatetraenoate => 5-oxo-(6E,8Z,11Z,14Z)-eicosatetraenoate + H2O [RHEA:48632]
  (12S)-hydroperoxy-(5Z,8Z,10E,14Z)-eicosatetraenoate => 12-oxo-(5Z,8Z,10E,14Z)-eicosatetraenoate + H2O [RHEA:37947]
  (15S)-hydroperoxy-(5Z,8Z,11Z,13E)-eicosatetraenoate => 15-oxo-(5Z,8Z,11Z,13E)-eicosatetraenoate + H2O [RHEA:48636]
  (13S)-hydroperoxy-(9Z,11E)-octadecadienoate => 13-oxo-(9Z,11E)-octadecadienoate + H2O [RHEA:48716]
  (5Z,8Z,11Z,14Z)-eicosatetraenoate + reduced [NADPH--hemoprotein reductase] + O2 => 13-hydroxy-(5Z,8Z,11Z,14Z)-eicosatetraenoate + oxidized [NADPH--hemoprotein reductase] + H2O + H(+) [RHEA:52292]
  (5Z,8Z,11Z,14Z)-eicosatetraenoate + reduced [NADPH--hemoprotein reductase] + O2 => 19-hydroxy-(5Z,8Z,11Z,14Z)-eicosatetraenoate + oxidized [NADPH--hemoprotein reductase] + H2O + H(+) [RHEA:39759]
  (9Z,12Z)-octadecadienoate + reduced [NADPH--hemoprotein reductase] + O2 => 11-hydroxy-(9Z,12Z)-octadecadienoate + oxidized [NADPH--hemoprotein reductase] + H2O + H(+) [RHEA:52284]
  Cofactors: heme
  Location: Endoplasmic reticulum membrane; Peripheral membrane protein. Microsome membrane; Peripheral membrane protein
  Function: A cytochrome P450 monooxygenase involved in the metabolism of various endogenous substrates, including fatty acids, steroid hormones and vitamins. Mechanistically, uses molecular oxygen inserting one oxygen atom into a substrate, and reducing the second into a water molecule, with two electrons provided by NADPH via cytochrome P450 reductase (NADPH--hemoprotein reductase). Catalyzes the hydroxylation of carbon-hydrogen bonds. Exhibits high catalytic activity for the formation of hydroxyestrogens from estrone (E1) and 17beta-estradiol (E2), namely 2-hydroxy E1 and E2. Metabolizes cholesterol toward 25-hydroxycholesterol, a physiological regulator of cellular cholesterol homeostasis. May act as a major enzyme for all-trans retinoic acid biosynthesis in the liver. Catalyzes two successive oxidative transformation of all-trans retinol to all-trans retinal and then to the active form all-trans retinoic acid. Primarily catalyzes stereoselective epoxidation of the last double bond of polyunsaturated fatty acids (PUFA), displaying a strong preference for the (R,S) stereoisomer. Catalyzes bisallylic hydroxylation and omega-1 hydroxylation of PUFA. May also participate in eicosanoids metabolism by converting hydroperoxide species into oxo metabolites (lipoxygenase-like reaction, NADPH-independent). Plays a role in the oxidative metabolism of xenobiotics. Catalyzes the N-hydroxylation of heterocyclic amines and the O-deethylation of phenacetin. Metabolizes caffeine via N3-demethylation.
  Evidence for the pathway: by similarity

Pathway: retinol metabolism (cofactor metabolism) in Felis catus (Cat) (Felis silvestris catus).
